MNXR114836: 6-sulfo-alpha-D-quinovosyl diacylglycerol 6-sulfo-D-quinovohydrolase (configuration-retaining)

Reaction: 6-sulfo-alpha-D-quinovose + 1,2-Diacyl-sn-glycerol = a 6-sulfo-alpha-D-quinovosyldiacylglycerol + H2O
Mass and charge balanced.
EC numbers: 3.2.1.199 (sulfoquinovosidase)

The same reaction in each source database:
- KEGG R11543 (6-sulfo-alpha-D-quinovosyl diacylglycerol 6-sulfo-D-quinovohydrolase (configuration-retaining)): Sulfoquinovosyldiacylglycerol + H2O <=> 6-Sulfo-alpha-D-quinovose + 1,2-Diacyl-sn-glycerol
